Reaction catalysed:
- (R)-2-hydroxyglutarate + A = 2-oxoglutarate + AH2
Rhea reactions: (R)-2-hydroxyglutarate + A = 2-oxoglutarate + AH2 (RHEA:38295)
Cofactors recorded on its proteins: FAD (14), [4Fe-4S] cluster (4)
Pathways recorded on its proteins:
- Amino-acid degradation (1)

Swiss-Prot proteins (14 in 14 organisms):
- Arabidopsis thaliana (Mouse-ear cress): D2HGDH (O23240)
- Bos taurus (Bovine): D2HGDH (Q1JPD3)
- Danio rerio (Zebrafish) (Brachydanio rerio): d2hgdh (A1L258)
- Escherichia coli (strain K12): ydiJ (P77748)
- Haemophilus influenzae (strain ATCC 51907 / DSM 11121 / KW20 / Rd): HI_1163 (Q57252)
- Homo sapiens (Human): D2HGDH (Q8N465)
- Mus musculus (Mouse): D2hgdh (Q8CIM3)
- Oryza sativa subsp. indica (Rice): D2HGDH (B8B7X6)
- Oryza sativa subsp. japonica (Rice): D2HGDH (Q7XI14)
- Pantoea ananatis (strain AJ13355): ydiJ (A0A0H3KZS3)
- Pseudomonas putida (strain ATCC 47054 / DSM 6125 / CFBP 8728 / NCIMB 11950 / KT2440): ydiJ (Q88EH0)
- Rattus norvegicus (Rat): D2hgdh (P84850)
- Stutzerimonas stutzeri (strain A1501) (Pseudomonas stutzeri): d2hgdh (A4VGK4)
- Xanthomonas citri pv. viticola (strain LMG 965 / NCPPB 2475 / ICMP 3867 / CFBP 7660) (Xanthomonas campestris pv. viticola): XVT_549 (P0DV35)

This is EC 1.1.99.39, D-2-hydroxyglutarate dehydrogenase.
Class: Oxidoreductases (EC 1.-.-.-) > Acting on the CH-OH group of donors (EC 1.1.-.-) > With other acceptors (EC 1.1.99.-)
Comments:
- The enzyme has no activity with NAD(+) or NADP(+), and was assayed in vitro using artificial electron acceptors.
- It has lower activity with (R)-lactate, (R)-2-hydroxybutyrate and meso-tartrate, and no activity with the (S) isomers.
